dATP (cpd00115) in ModelSEED biochemistry

formula C10H12N5O12P3, charge -4, mass 488.0; SMILES Nc1ncnc2c1ncn2[C@H]1C[C@H](O)[C@@H](COP(=O)([O-])OP(=O)([O-])OP(=O)([O-])[O-])O1; InChIKey SUYVUBYJARFZHO-RRKCRQDMSA-J

Synonyms: 2'-Deoxyadenosine 5'-triphosphate; 2'-deoxy-5'-O-({[(phosphonatooxy)phosphinato]oxy}phosphinato)adenosine; 2'-deoxyATP; 2'-deoxyadenosine 5'-triphosphate; 2'-deoxyadenosine 5'-triphosphate tetraanion; 2'-deoxyadenosine 5'-triphosphate(4-); 2'-deoxyadenosine triphosphate; 2'-deoxyadenosine-5'-triphosphate

KEGG C00131; MetaCyc DATP; ChEBI 61404; BiGG datp

Formed in:
- ATP + dADP <=> ADP + dATP (rxn00839, EC 2.7.4.6)
- ATP + trdrd <=> H2O + dATP + trdox (rxn05232, EC 1.17.4.2)
- PPi => dATP (rxn05816, EC 2.7.7.7)
- ATP + flavodoxin (reduced) <=> H2O + dATP + flavodoxin (oxidized) (rxn09235)
- dATP [outside] <=> dATP [inside] (rxn12647)
- ATP + thioredoxin-dithiol <=> H2O + dATP + trdox (rxn13135)
- ATP + 2 H+ + Reduced-flavodoxins <=> H2O + dATP + Oxidized-flavodoxins (rxn26473)
- H+ [outside] + dATP [outside] <=> H+ [inside] + dATP [inside] (rxn29857)
- ATP + 2 H+ + Reduced flavodoxin <=> H2O + dATP + Oxidized flavodoxin (rxn32634)
- ATP + Dexoxy-ADP <=> ADP + dATP (rxn34061, EC 2.7.4.6)
- ATP + Deoxy-ADP <=> ADP + dATP (rxn34062, EC 2.7.4.6)
- ADP [inside] + dATP [outside] <=> ADP [outside] + dATP [inside] (rxn34167)
- dATP [outside] + dADP [inside] <=> dATP [inside] + dADP [outside] (rxn34494)
- O2 + 2-Oxoglutarate + 1-methyl-dATP => CO2 + Succinate + Formaldehyde + H+ + dATP (rxn40936, EC 1.14.11.33)
- H+ + dADP => Pyruvate + dATP (rxn47326)
- ATP + Formate + H+ => H2O + CO2 + dATP (rxn53182)
Consumed in:
- Pyruvate + dATP <=> Phosphoenolpyruvate + H+ + dADP (rxn00840, EC 2.7.1.40)
- D-Glucose + dATP <=> H+ + D-glucose-6-phosphate + dADP (rxn00841, EC 2.7.1.1)
- D-Fructose + dATP <=> H+ + D-fructose-6-phosphate + dADP (rxn00842, EC 2.7.1.1)
- dATP + D-Mannose <=> H+ + dADP + D-mannose-6-phosphate (rxn00978, EC 2.7.1.1)
- dATP + Cytidine <=> CMP + H+ + dADP (rxn01128, EC 2.7.1.48)
- dATP + Uridine <=> H+ + UMP + dADP (rxn01129, EC 2.7.1.48)
- dATP + GLUM <=> H+ + dADP + D-Glucosamine phosphate (rxn01443, EC 2.7.1.1)
- dATP + D-Hexose <=> H+ + dADP + D-Hexose 6-phosphate (rxn02044, EC 2.7.1.1)
- dATP + Sorbitol <=> H+ + dADP + D-glucitol 6-phosphate (rxn02060, EC 2.7.1.1)
- 0.884 dATP + 0.6692 dGTP + 0.6684 dCTP + 0.8807 TTP <=> 3.1023 PPi + DNA (rxn05294)
- dATP + Depurinated DNA <=> Deoxyribose triphosphate + DNA (rxn06519, EC 2.6.99.1)
- H2O + H+ + dATP => NH3 + dITP (rxn08313)
- H2O + dATP => PPi + H+ + dAMP (rxn09013, EC 3.6.1.-)
- dATP + GMP <=> GDP + dADP (rxn09562)
- NAD + dATP <=> NADP + H+ + dADP (rxn10057, EC 2.7.1.23)
- dATP + dAMP <=> 2 dADP (rxn10427)
- H2O + dATP => Phosphate + H+ + dADP (rxn10583, EC 3.6.1.15)
- ribose-5-phosphate + dATP <=> H+ + PRPP + dAMP (rxn11267)
- dATP + Depurinated DNA <=> Deoxyribose triphosphate + DNA adenine (rxn11580, EC 2.6.99.1)
- 1.37 ATP + 0.298 dATP + 0.202 dGTP + 0.202 dCTP + 0.298 TTP <=> 1.37 ADP + 1.37 Phosphate + PPi + 0.3087 DNA (rxn12360)
- 100 H2O + 100 ATP + 27 dATP + 23 dGTP + 23 dCTP + 27 TTP <=> 100 ADP + 100 Phosphate + 100 PPi + 100 H+ + DNA, Shewanella oneidensis MR-1 (rxn13694)
- dATP + alpha-D-Glucose <=> H+ + dADP + alpha-D-Glucose 6-phosphate (rxn15148, EC 2.7.1.1)
- dATP + beta-D-Glucose <=> H+ + dADP + beta-D-Glucose 6-phosphate (rxn15149, EC 2.7.1.1)
- D-Fructose + dATP <=> H+ + dADP + beta-D-Fructose 6-phosphate (rxn15150, EC 2.7.1.1)
- dATP + alpha-D-Mannose <=> H+ + dADP + D-mannose-6-phosphate (rxn15180, EC 2.7.1.1)
- dATP + beta-D-Mannose <=> H+ + dADP + D-mannose-6-phosphate (rxn15181, EC 2.7.1.1)
- dATP + beta-D-Glucosamine <=> H+ + dADP + D-Glucosamine phosphate (rxn15288, EC 2.7.1.1)
- dATP + Depurinated-DNA <=> Deoxyribose triphosphate + DNA-N (rxn19446, EC 2.6.99.1)
- dATP => ATP (rxn30991)
- dATP <=> PPi + dATP_biomass (rxn31138)
- 0.246 ATP + 0.239 GTP + 0.259 CTP + 0.258 UTP + 0.254 dATP + 0.246 dGTP + 0.268 dCTP + 0.259 TTP <=> Nucleic_acids (rxn31599)
- dATP <=> PPi + C00131_biomass (rxn31632)
- dATP + Deoxycytidine <=> H+ + dADP + dCMP (rxn36682, EC 2.7.1.74)
- dATP + phytolmonophosphate <=> dADP + Phytyl diphosphate (rxn37295, EC 2.7.4.-)
- H2O + dATP <=> PPi + 2 H+ + cAMP (rxn38856, EC 3.6.1.19)
- H2O + dATP + Ox-Thioredoxin <=> ATP + Red-Thioredoxin (rxn39245)
- 2 H2O + dATP => 2 Phosphate + 2 H+ + dAMP (rxn41371)
- dATP + 2 Hydrogen oxide => H2O + 2-hydroxy-dATP (rxn47711)
- H2O + dATP => Triphosphate + Deoxyadenosine (rxn56366)
- dATP + DNA-containing-a-Apyrimidinic-Sites <=> Deoxyribose triphosphate + DNA-Adenines (rxn57085)